Reaction: 8-hydroxy-(+)-delta-cadinene + NADP(+) + H2O = H(+) + (1S,8aR)-delta-cadinene + O2 + NADPH
Mass and charge balanced.
Compounds:
- 8-hydroxy-(+)-delta-cadinene (MNXM10444; metacycM:CPD-9523), C15H24O, charge 0, SMILES CC1=C[C@@H]2C(=C(C)CC[C@H]2C(C)C)C(O)C1
- NADP(+) (MNXM5; chebi:58349), C21H25N7O17P3, charge -3, SMILES NC(=O)C1=CC=C[N+]([C@@H]2O[C@H](COP(=O)([O-])OP(=O)([O-])OC[C@H]3O[C@@H](N4C=NC5=C4N=CN=C5N)[C@H](OP(=O)([O-])[O-])[C@@H]3O)[C@@H](O)[C@H]2O)=C1
- H2O (WATER; mnx:WATER), H2O, charge 0, SMILES [H]O[H]
- H(+) (MNXM1; mnx:PROTON), H, charge 1, SMILES [H+]
- (1S,8aR)-delta-cadinene (MNXM2744; chebi:15385), C15H24, charge 0, SMILES CC1=C[C@@H]2C(=C(C)CC[C@H]2C(C)C)CC1
- O2 (MNXM735438; chebi:15379), O2, charge 0, SMILES O=O
- NADPH (MNXM738702; chebi:57783), C21H26N7O17P3, charge -4, SMILES NC(=O)C1=CN([C@@H]2O[C@H](COP(=O)([O-])OP(=O)([O-])OC[C@H]3O[C@@H](N4C=NC5=C4N=CN=C5N)[C@H](OP(=O)([O-])[O-])[C@@H]3O)[C@@H](O)[C@H]2O)C=CC1

The same reaction in each source database:
- ModelSEED: NADPH + O2 + H+ + (+)-delta-Cadinene = H2O + NADP + 8-hydroxy-(+)-delta-cadinene

Names: RXN-9045.c; RXN-9045.v
EC numbers: 1.14.13.-
Source identifiers: ModelSEED rxn25322, ModelSEED rxn25323
MetaNetX MNXR177382
